N,N'-diacetylchitobiono-1,5-lactone (cpd38358) in ModelSEED biochemistry

formula C16H26N2O11, charge 0; SMILES CC(=O)N[C@H]1[C@H](O[C@H]2[C@H](O)[C@@H](NC(C)=O)C(=O)O[C@@H]2CO)O[C@H](CO)[C@@H](O)[C@@H]1O; InChIKey QEWMGEYMXSBQHP-XYLIUAONSA-N

ChEBI 143145

Formed in:
- O2 + Chitobiose => H2O2 + N,N'-diacetylchitobiono-1,5-lactone (rxn54682)
Consumed in:
- H2O + N,N'-diacetylchitobiono-1,5-lactone <=> H+ + N,N'-diacetylchitobionate (rxn54685)